6 reactions in ModelSEED biochemistry, ordered through shared intermediates.

1. H+ + Geranylgeranyl diphosphate + Homogentisate => CO2 + PPi + 2-methyl-6-geranylgeranyl-1,4-benzoquinol
  geranylgeranyl-diphosphate:homogentisate geranylgeranyltransferase, rxn40446; EC 2.5.1.116
2. 2-methyl-6-geranylgeranyl-1,4-benzoquinol => delta-Tocotrienol
  delta-tocotrienol lyase (decyclizing), rxn40371; EC 5.5.1.24
3. S-Adenosyl-L-methionine + delta-Tocotrienol <=> S-Adenosyl-homocysteine + H+ + beta-Tocotrienol
  S-adenosyl-L-methionine:delta-tocotrienol 5-O-methyltransferase, rxn40277; EC 2.1.1.95
4. S-Adenosyl-L-methionine + gamma-Tocotrienol <=> S-Adenosyl-homocysteine + H+ + alpha-Tocotrienol
  S-adenosyl-L-methionine:gamma-tocotrienol 5-O-methyltransferase, rxn40276
5. 6-Geranylgeranyl-2,3-dimethylbenzene-1,4-diol => gamma-Tocotrienol
  gamma-tocotrienol lyase (decyclizing), rxn40372
6. S-Adenosyl-L-methionine + 2-methyl-6-geranylgeranyl-1,4-benzoquinol <=> S-Adenosyl-homocysteine + H+ + 6-Geranylgeranyl-2,3-dimethylbenzene-1,4-diol
  S-adenosyl-L-methionine:6-geranylgeranyl-2-methylbenzene-1,4-diol C3-methyltransferase, rxn40447; EC 2.1.1.295

Name of this MetaCyc pathway: vitamin E biosynthesis (tocotrienols)
Classes: Quinol and Quinone Biosynthesis; Vitamin Biosynthesis; Cofactor, Prosthetic Group, Electron Carrier, and Vitamin Biosynthesis